MRPS28 (SGD:S000002745)
GO-CAM causal activity model. Organism: Saccharomyces cerevisiae S288C.

Annotated activities:
- MRPS28 acts in mitochondrial translation [curator inference: PMID 11278769]
- MRPS28 has structural constituent of ribosome [direct assay: PMID 11278769]
Other statements:
- MRPS28 (located in mitochondrion) [high throughput direct assay: PMID 24769239]
- MRPS28 (part of mitochondrial small ribosomal subunit) [direct assay: PMID 11278769]